Digestive tract development enabled by clmpa Drer
GO-CAM causal activity model. Organism: Danio rerio.
Gene products: clmpa

Activities:
1. activity of clmpa [mutant phenotype: PMID 39763071]
   is causally upstream of or within digestive tract development [mutant phenotype: PMID 39763071]